Organism: Mus musculus
Source: miRTarBase
Content: experimentally tested microRNA to target interactions; genes are those of the organism named

Weak evidence from HITS-CLIP, PMID 19536157 (2):
- Abca6 (ATP-binding cassette, sub-family A member 6)
- Cdk12 (cyclin dependent kinase 12)

Weak evidence from HITS-CLIP, PMID 21258322 (5):
Gjc3, Ikzf2, Il5ra, Tnfrsf10b, Zfp300

Weak evidence from HITS-CLIP, PMID 23597149 (3):
Zfp92 Igf2 Slc1a2

Weak evidence from HITS-CLIP, PMID 25083871 (17):
Usp6nl, Tnrc6b, Fndc1, Akap7, Irx2, Gskip, Dnm3, Zfp874b, Ccdc82, Wnt7a, Cysltr1, Cd200r1, Ttc7, Tbx22, Fbxl17, Grhl3, Tll1

microRNA: mmu-miR-669i
